cyprodinil
Oryzias latipes, Comparative Toxicogenomics Database, MeSH C108338

Effects on cell and tissue processes:
- [cyprodinil affects the susceptibility to Testosterone] which results in increased positive regulation of intracellular estrogen receptor signaling pathway, in Tissues (PMID 28728110)
